Organism: Homo sapiens
Source: CollecTRI2
Regulator class: DNA-binding transcription factor
Content: signed links from curated resources and from text mining of abstracts (ExTRI2); counts in brackets are statements of an increase or a decrease

Activated targets (5):
- ELK1 (ETS transcription factor ELK1): ExTRI2; PMID 20362031
- DLK1 (delta like non-canonical Notch ligand 1): ExTRI2; PMID 26728555, 28180295
- IGHA2 (immunoglobulin heavy constant alpha 2 (A2m marker)): ExTRI2; PMID 36001653
- IGHG2 (immunoglobulin heavy constant gamma 2 (G2m marker)): ExTRI2; PMID 36001653
- DIO3 (iodothyronine deiodinase 3): ExTRI2; PMID 26728555, 28180295

Repressed targets (1):
- XIST (X inactive specific transcript): ExTRI2 (1 up, 1 down); PMID 30535390, 30629198

Targets with no sign in the literature, given a positive sign by the database's default rules (1):
- MDGA2 (MAM domain containing glycosylphosphatidylinositol anchor 2): ExTRI2; PMID 25162227

Regulator: AFF3 (ALF transcription elongation factor 3)
